OptFlux repository model iAK692: tRNA Charging
Organism: an organism that the file does not name
21 reactions and 30 genes.

- tRNAGlu + L-glutamate + ATP -> L-glutamyl-tRNAGlu + diphosphate + AMP in the cytosol. SP0206 (EC 6.1.1.17), encoded by SPLC1_S011790.
- tRNAala + L-alanine + ATP -> L-alanyl-tRNAala + diphosphate + AMP in the cytosol. SP0481 (EC 6.1.1.7), encoded by SPLC1_S360950.
- tRNAphe + L-phenylalanine + ATP -> L-phenylalanyl-tRNAphe + diphosphate + AMP in the cytosol. SP0482 (EC 6.1.1.20), encoded by SPLC1_S543050 and SPLC1_S543040 and SPLC1_S542920 and SPLC1_S542910.
- tRNAlys + L-lysine + ATP -> L-lysyl-tRNAlys + diphosphate + AMP in the cytosol. SP0483 (EC 6.1.1.6), encoded by SPLC1_S411960 or SPLC1_S411970 or SPLC1_S430410.
- tRNAgly + glycine + ATP -> glycyl-tRNAgly + diphosphate + AMP in the cytosol. SP0484 (EC 6.1.1.14), encoded by SPLC1_S511170 and SPLC1_S200780.
- tRNAile + L-isoleucine + ATP -> L-isoleucyl-tRNAile + diphosphate + AMP in the cytosol. SP0485 (EC 6.1.1.5), encoded by SPLC1_S360220.
- tRNApro + L-proline + ATP -> L-prolyl-tRNApro + diphosphate + AMP in the cytosol. SP0486 (EC 6.1.1.15), encoded by SPLC1_S205620.
- tRNAcys + L-cysteine + ATP -> L-cysteinyl-tRNAcys + diphosphate + AMP in the cytosol. SP0487 (EC 6.1.1.16), encoded by SPLC1_S040710.
- tRNAleu + L-leucine + ATP -> L-leucyl-tRNAleu + diphosphate + AMP in the cytosol. SP0488 (EC 6.1.1.4), encoded by SPLC1_S360900.
- tRNAgln + L-glutamine + ATP -> L-glutaminyl-tRNAgln + diphosphate + AMP in the cytosol. SP0489 (EC 6.3.5.6), encoded by SPLC1_S310140.
- tRNAser + L-serine + ATP -> L-seryl-tRNAser + diphosphate + AMP in the cytosol. SP0490 (EC 6.1.1.11), encoded by SPLC1_S081680.
- tRNAasn + L-asparagine + ATP -> L-asparaginyl-tRNAasn + diphosphate + AMP in the cytosol. SP0491 (EC 6.1.1.22), encoded by SPLC1_S200080.
- tRNAtyr + L-tyrosine + ATP -> L-tyrosyl-tRNAtyr + diphosphate + AMP in the cytosol. SP0492 (EC 6.1.1.1), encoded by SPLC1_S600360.
- tRNAthr + L-threonine + ATP -> L-threonyl-tRNAthr + diphosphate + AMP in the cytosol. SP0493 (EC 6.1.1.3), encoded by SPLC1_S550060 or SPLC1_S204740.
- tRNAasp + L-aspartate + ATP -> L-aspartyl-tRNAasp + diphosphate + AMP in the cytosol. SP0494 (EC 6.1.1.12), encoded by SPLC1_S208620 or SPLC1_S203960.
- tRNAarg + L-arginine + ATP -> L-arginyl-tRNAarg + diphosphate + AMP in the cytosol. SP0495 (EC 6.1.1.19), encoded by SPLC1_S430160 or SPLC1_S200100.
- tRNAmet + L-methionine + ATP -> L-methionyl-tRNAmet + diphosphate + AMP in the cytosol. SP0496 (EC 6.1.1.10), encoded by SPLC1_S501400.
- tRNAhis + L-histidine + ATP -> L-histidyl-tRNAhis + diphosphate + AMP in the cytosol. SP0497 (EC 6.1.1.21), encoded by SPLC1_S542730.
- L-methionyl-tRNAfmet + 10-formyl-tetrahydrofolate + H2O <-> tetrahydrofolate + N-formyl-L-methionyl-tRNAfmet in the cytosol. SP0498 (EC 2.1.2.9), encoded by SPLC1_S031640.
- tRNAtrp + L-tryptophan + ATP -> AMP + diphosphate + L-tryptophanyl-tRNAtrp in the cytosol. SP0499 (EC 6.1.1.2), encoded by SPLC1_S340070.
- tRNAval + L-valine + ATP -> L-valyl-tRNAval + diphosphate + AMP in the cytosol. SP0500 (EC 6.1.1.9), encoded by SPLC1_S081040.

Genes: SPLC1_S011790, SPLC1_S360950, SPLC1_S543050, SPLC1_S543040, SPLC1_S542920, SPLC1_S542910, SPLC1_S411960, SPLC1_S411970, SPLC1_S430410, SPLC1_S511170, SPLC1_S200780, SPLC1_S360220, SPLC1_S205620, SPLC1_S040710, SPLC1_S360900, SPLC1_S310140, SPLC1_S081680, SPLC1_S200080, SPLC1_S600360, SPLC1_S550060, SPLC1_S204740, SPLC1_S208620, SPLC1_S203960, SPLC1_S430160, SPLC1_S200100, SPLC1_S501400, SPLC1_S542730, SPLC1_S031640, SPLC1_S340070, SPLC1_S081040